Characterised fungal biosynthetic genes: berkeleylactones (FunBGCs)

Organism: Penicillium turbatum NRRL 5630

Genes, in cluster order
- beklF (WBY61497.1): acyltransferase BeklF

References: PMID 36524608